Pathway figure: Emerging biological, engineered, and device-assisted strategies for ICI sensitization
Paper: Precision immunotherapy for head and neck cancer: therapeutic combinations, biomarker strategies, and translational challenges. Kohei Okuyama, et al. Mol Cancer. 2026;25(NA). PMC13130509, F5
Possible Homo sapiens genes, matched automatically to the figure's text: CD4, NR4A1, HMGB1

Caption: Emerging biological, engineered, and device-assisted strategies for ICI sensitization. Overview of novel approaches beyond conventional pharmacologic agents that aim to enhance ICI responsiveness. (1) Cancer vaccination, including personalized neoantigen vaccines and viral vector–based systems, promotes tumor antigen presentation and primes CD8⁺ T cells. (2) Cell- and gene-based therapies, such as bispecific antibodies, CAR-T platforms, and oncolytic or adenoviral vectors, reshape the TIME and sustain progenitor-like T-cell populations. (3) Chemically engineered or molecularly targeted approaches, including PROTAC-mediated degradation of immune checkpoints (e.g., PD-L1) and NR4A1 reprogramming, rewire immunosuppressive pathways to potentiate antitumor immunity. (4) Sonodynamic therapy (SDT) employs ultrasound-triggered ROS generation to induce immunogenic cell death and enhance local immune infiltration. (5) Gut microbiome modulation, via dietary fiber or short-chain fatty acids (SCFAs), regulates systemic immune tone and augments ICI efficacy. Collectively, these biological, engineered, and biophysical strategies represent promising next-generation modalities that complement conventional ICI therapy and may enable more adaptive and safer sensitization frameworks
